Pathway figure: PKA inhibits WNT signalling in adrenal cortex zonation and prevents malignant tumour development
Paper: PKA inhibits WNT signalling in adrenal cortex zonation and prevents malignant tumour development. Coralie Drelon, et al. Nat Commun. 2016;7:12751. PMC5027289, Figure 7
Candidate Homo sapiens genes, from OCR of the figure and alias matching: WNT4, MC2R, CYP11B2, CYP11B1, SF1, SHH, GLI1

Caption: Left panel shows the zonal organization of the adrenal cortex with capsular (orange) and subcapsular (red) progenitor cells, ZG cells (purple), ZF cells (green) and transiting cells with double identity (purple and green). Solid blue arrows show the normal process of cell renewal occurring through recruitment of Shh-positive progenitors that initially differentiate as ZG cells and subsequently differentiate as ZF cells as they migrate within the cortex. Dashed arrows show alternative renewal pathways relying on capsular (Shh-negative) progenitors. Right panels show the interplay between WNT and PKA signalling pathways in ZG cells (purple) and ZF cells (green). Red arrows: activation; blue arrows: inhibition; grey arrows: inactive pathway.
